Possible Homo sapiens genes, matched automatically to the figure's text: CIRSR, FCF1, 106049960

Caption: The largest gene regulatory subnetworks in yeast. While the dotted, dash-dotted, dashed, and solid lines implied the corresponding connections were constructed respectively in [80%, 90%), [90%, 95%), [95%, 100%), and 100% of the bootstrapping data sets, the blue arrow- and red bar-headed lines indicate up and down regulations, respectively. Highlighted in yellow is the Inositol subnetwork in which several genes involved in the CDP-DAG/phosphocholine pathway are coordinately repressed by exogenous inositol. Within the amine biosynthetic process subnetwork highlighted in green, LEU2, LPD1, YGR012W, LYS14, ILV6, and ARO4 are involved in multiple biosynthetic processes (as shown in Table ).
Paper: Inferring Gene Regulatory Networks from a Population of Yeast Segregants. Chen Chen, et al. Sci Rep. 2019;9:1197. PMC6361976, F1
Pathway figure: The largest gene regulatory subnetworks in yeast
